(3E,5Z)-octadienoyl-CoA (cpd41347) in ModelSEED biochemistry

formula C29H42N7O17P3S, charge -4; SMILES CC/C=C\C=C\CC(=O)SCCNC(=O)CCNC(=O)[C@H](O)C(C)(C)COP(=O)([O-])OP(=O)([O-])OC[C@H]1O[C@@H](n2cnc3c(N)ncnc32)[C@H](O)[C@@H]1OP(=O)([O-])[O-]; InChIKey XMHCCMXYCWOYHF-GRQFGQEHSA-J

ChEBI 85108

Consumed in:
- (3E,5Z)-octadienoyl-CoA <=> (2E,4E)-octadienoyl-CoA (rxn52048)
- (3E,5Z)-octadienoyl-CoA <=> (2E,5Z)-octadienoyl-CoA (rxn52860)